# DHT (made or released through SRD5A1)
Organism: Homo sapiens

Receptors in cell-cell communication lists:
- AR (Androgen receptor): listed by CellChatDB v2; DHT signalling; non-protein signaling